MNXR165394: arginyltransferase

Reaction: an N-terminal L-alpha-aminoacyl-[protein] + L-Arginyl-tRNA(Arg) = an N-terminal L-arginyl-L-aminoacyl-[protein] + tRNA(Arg)
Not balanced or not checked.
EC numbers: 2.3.2.8 (arginyltransferase)

The same reaction in each source database:
- Rhea 10208: an N-terminal L-alpha-aminoacyl-[protein] + L-arginyl-tRNA(Arg) = an N-terminal L-arginyl-L-aminoacyl-[protein] + tRNA(Arg) + H(+)
